KRTAP13-4 (Homo sapiens): relations recorded in Comparative Toxicogenomics Database
This database curates links between chemicals and genes. Its gene-to-gene pairs are inferred by rule, often only because both genes are linked to the same chemical, so the cited papers may not show a direct effect.

KRTAP13-4 is affected by CGP 52608 [PMID 28238834]; Resveratrol [PMID 23557933]; atrazine [PMID 22378314]; benzo[a]pyrene [PMID 27901495].
KRTAP13-4 is in a complex with RORA.